Notch2 (notch 2)
Mus musculus, PhosphoSitePlus kinase-substrate dataset

Notation: residue and position, then seven residues on each side, with modifiable residues in lower case

Substrates (1):
- Akt1 (Akt serine/threonine kinase 1): S473 RPHFPQFsysAsGtA in Pkinase_C (in vitro); T308 KDGAtMKtFCGtPEy in Pkinase (in vitro)
